Pathway figure: Molecular Mechanisms of Functional Adrenocortical Adenoma and Carcinoma: Genetic Characterization and Intracellular Signaling Pathway
Paper: Molecular Mechanisms of Functional Adrenocortical Adenoma and Carcinoma: Genetic Characterization and Intracellular Signaling Pathway. Hiroki Shimada, et al. Biomedicines. 2021 Aug;9(8):892. PMC8389593, F1
Automatic matches of the figure's words to Homo sapiens gene names (unchecked): STAR, CAST, CYP11B2, CYP11B1

Caption: The steroidogenic pathways and their involved enzymes and products [].
